Organism: Homo sapiens

Ligands in cell-cell communication lists:
1. LILRB2 (Leukocyte immunoglobulin-like receptor subfamily B member 2): listed by Cellinker (via LIANA), NicheNet v2
2. CRP (C-reactive protein): listed by ConnectomeDB2025; PMID 33790888
3. IFNGR1 (Interferon gamma receptor 1): listed by Cellinker (via LIANA)
4. PIGR (Polymeric immunoglobulin receptor): listed by Cellinker (via LIANA)
5. TNFRSF14 (Tumor necrosis factor receptor superfamily member 14): listed by NicheNet v2

Receptor: FCAR
Protein name: Immunoglobulin alpha Fc receptor